Sodium/hydrogen exchanger 6 (SLC9A6, UniProt Q92581)

Organism: Homo sapiens

Transport:
Sodium: Mitochondrion => Cytoplasm; Hydrogen Ion: Mitochondrion <= Cytoplasm (Active); transporter in Mitochondrion

Function:
Electroneutral exchange of protons for Na(+) and K(+) across the early and recycling endosome membranes. Contributes to calcium homeostasis